HTR1B-mediated serotonin signaling via G-alpha-o (inhibitory), inhibiting adenylate cyclase) (Human).
GO-CAM causal activity model. Organism: Homo sapiens.

Steps, upstream to downstream:
1. Gi/o-coupled serotonin receptor activity, enabled by HTR1B [PMID 29925951]
   input: GNAO1 [PMID 29925951]
   occurs in: plasma membrane [PMID 1652050]
   part of: adenylate cyclase-inhibiting serotonin receptor signaling pathway [PMID 29925951]
   small-molecule activator (+): serotonin(1+)
   directly positively regulates (+) step 2 (GNAO1 G protein activity) [PMID 29925951]
2. G protein activity, enabled by GNAO1 [GO_REF:0000024]
   occurs in: cytoplasmic side of plasma membrane [PMID 33408414]
   part of: adenylate cyclase-inhibiting serotonin receptor signaling pathway [PMID 29925951]
   directly negatively regulates (-) step 3 (ADCY6 adenylate cyclase activity)
3. adenylate cyclase activity, enabled by ADCY6 [PMID 17916776, PMID 23842570]
   output: 3',5'-cyclic AMP [PMID 17916776, PMID 23842570]
   part of: adenylate cyclase-inhibiting serotonin receptor signaling pathway [GO_REF:0000024]

Gene products: ADCY6, GNAO1, HTR1B